Sesamin (cpd07768) in ModelSEED biochemistry

formula C20H18O6, charge 0, mass 354.0; SMILES c1cc2c(cc1[C@H]1OC[C@H]3[C@@H]1CO[C@@H]3c1ccc3c(c1)OCO3)OCO2; InChIKey PEYUIKBAABKQKQ-AFHBHXEDSA-N

Synonyms: 5,5'-(1S,3aR,4S,6aR)-tetrahydro-1H,3H-furo[3,4-c]furan-1,4-diylbis(1,3-benzodioxole); Fagarol; Sezamin

KEGG C10882; MetaCyc CPD-13753; ChEBI 66470

Formed in:
- O2 + (+)-piperitol + reduced [NADPH--hemoprotein reductase] <=> 2 H2O + H+ + Sesamin + oxidized [NADPH--hemoprotein reductase] (rxn54157)
Consumed in:
- Sesamin + (6S)-5,6,7,8-tetrahydrofolyl-(gamma-L-Glu)(n) <=> (+)-demethylpiperitol + (6R)-5,10-methylenetetrahydrofolyl-(gamma-L-Glu)(n) (rxn51295)